EC 3.4.24.35: gelatinase B (BRENDA) (part 3 of 8)
Reaction: Cleavage of gelatin types I and V and collagen types IV and V

Ho, T.Y.; Yan, W.; Bagnell, C.A. Relaxin-induced matrix metalloproteinase-9 expression is associated with activation of the NF-kappaB pathway in human THP-1 cells (2007), J. Leukoc. Biol., 81, 1303-1310.
Organisms: Homo sapiens
Natural substrates and products: Gelatin + H2O -> ?; MMP-9 is secreted by macrophages at wound sites and is involved in wound repair together with relaxin, molecular mechanism, overview. Transcription factor NF-kappaB is important in MMP gene regulation in macrophage cells, overview, relaxin-induced tissue remodeling through increasing MMP-9 expression is dependent on NF-kappaB activation
Substrates and products: Gelatin + H2O -> ? (gelatin zymography)
Activators (+): relaxin induces enzyme expression in THP-1 cells, while it reduces expression of NF-kappaB inhibitor protein, IkappaB-alpha, overview
Inhibitors (-): pre-exposure to pyrrolidine dithiocarmate suppresses pro-MMP-9 activity and protein levels in relaxin-treated THP-1 cells
Source tissue: macrophage (secretion of MMP-9, transcription factor NF-kappaB is important in MMP gene regulation in macrophage cells); THP-1 cell
Temperature optimum: 37 °C (assay at)
Names used: matrix metalloproteinase-9; MMP-9

Swarnakar, S.; Mishra, A.; Ganguly, K.; Sharma, A.V. Matrix metalloproteinase-9 activity and expression is reduced by melatonin during prevention of ethanol-induced gastric ulcer in mice (2007), J. Pineal Res., 43, 56-64.
Organisms: Mus musculus, Mus musculus BALB/c
Protein: Balb/c mice [Mus musculus, Mus musculus BALB/c]
Natural substrates and products: Gelatin + H2O -> ? [Mus musculus, Mus musculus BALB/c]; MMP-9 plays an important role in degradation of gastric extracellular matrix proteins, MMP-9 is reduced by melatonin produced during gastric ulcer development, overview [Mus musculus, Mus musculus BALB/c]
Substrates and products: Gelatin + H2O -> ? (gelatin zymography, gelatin from porcine skin) [Mus musculus, Mus musculus BALB/c]
Metals and ions: Ca2+ [Mus musculus]; Zn2+ [Mus musculus]
Inhibitors (-): Melatonin (i.e. N-acetyl-5-methoxytryptamine, used in protection during gastric ulcer, arresting cell injury, protein carbonyl formation, and lipid peroxidation in mice during gastroprotection, inhibits MMP-9 expression and activity) [Mus musculus]
Localisation: extracellular (MMP-9 is secreted) [Mus musculus]
Source tissue: gastric ulcer (induced by ethanol) [Mus musculus]; stomach (gastric mucosa) [Mus musculus]
pH optimum: 7.4 (assay at) [Mus musculus]
Temperature optimum: 37 °C (assay at) [Mus musculus]
Purification: native MMP-9 from gastric mucosa [Mus musculus]
Names used: matrix metalloproteinase-9 [Mus musculus]; MMP-9 [Mus musculus]

Van Ta, Q.; Kim, M.M.; Kim, S.K. Inhibitory effect of chitooligosaccharides on matrix metalloproteinase-9 in human fibrosarcoma cells (HT1080) (2007), Mar. Biotechnol., 8, 593-599.
Organisms: Homo sapiens
Natural substrates and products: Gelatin + H2O -> ?
Substrates and products: Gelatin + H2O -> ? (gelatin zymography)
Inhibitors (-): chitooligosaccharides (different molecular weight, inhibit both MMP-9 expression and activity, especially 1- to 3-kDa chitooligosaccharides, chitooligosaccharides-I in HT-1080 cells)
Source tissue: HT-1080 cell (a fibrosarcoma cell line)
Application: drug development (MMP-9 is a target for therapeutic treatment)
Names used: matrix metalloproteinase-9; MMP-9

Thornton, P.; Pinteaux, E.; Allan, S.M.; Rothwell, N.J. Matrix metalloproteinase-9 and urokinase plasminogen activator mediate interleukin-1-induced neurotoxicity (2008), Mol. Cell. Neurosci., 37, 135-142.
Organisms: Rattus norvegicus
Natural substrates and products: Gelatin + H2O -> ?; astrocyte-released MMP-9 is involved in interleukin-1beta induced neurotoxicity, probably via urokinase plasminogen activator, overview
Substrates and products: Gelatin + H2O -> ? (zymographic analysis)
Metals and ions: Ca2+; Zn2+
Activators (+): interleukin-1beta induces MMP-9 activity
Inhibitors (-): MMP-9i (MMP-9 inhibitor, an anthranilate hydroxamic acid derivative); no inhibition by amiloride or plasminogen activator/plasmin inhibitor D-Phe-Pro-Arg-chloromethylketone dihydrochloride
Localisation: extracellular (secretion of MMP-9)
Source tissue: astrocyte (secretion, induced by interleukin-1beta); cell culture (glial-neuronal coculture); glial cell; neuron
Post-translational modification: proteolytic modification (activation of MMP-9)
Subunits: x * 92000, pro-MMP9, SDS-PAGE, x * 86000, activated MMP-9, SDS-PAGE
Molecular weight: 86000 Da (x * 92000, pro-MMP9, SDS-PAGE, x * 86000, activated MMP-9, SDS-PAGE); 92000 Da (x * 92000, pro-MMP9, SDS-PAGE, x * 86000, activated MMP-9, SDS-PAGE)
pH optimum: 7.4 (assay at)
Temperature optimum: 37 °C (assay at)
Names used: MMP-9

Garcia-Lopez, G.; Vadillo-Ortega, F.; Merchant-Larios, H.; Maida-Claros, R.; Osorio, M.; Soriano-Becerril, D.; Flores-Herrera, H.; Beltran-Montoya, J.; Garfias-Becerra, Y.; Zaga-Clavellina, V. Evidence of in vitro differential secretion of 72 and 92 kDa type IV collagenases after selective exposure to lipopolysaccharide in human fetal membranes (2007), Mol. Hum. Reprod., 13, 409-418.
Organisms: Homo sapiens
Natural substrates and products: Gelatin + H2O -> ?
Substrates and products: Gelatin + H2O -> ? (gelatin zymography, from porcine skin)
Localisation: secretion of proMMP-9 from the amniochorion after application of lipopolysacchride to either sidesof the membrane is increased, overview
Source tissue: chorion (expression and activity of MMP-9 during premature rupture of chorioamniotic membranes, secretion of proMMP-9 from the amniochorion after application of lipopolysacchride to either sides of the membrane is increased, overview); fetus; placental disc
Names used: matrix metalloproteinase-9; MMP-9

Marco, M.; Baz, A.; Fernandez, C.; Gonzalez, G.; Hellman, U.; Salinas, G.; Nieto, A. A relevant enzyme in granulomatous reaction, active matrix metalloproteinase-9, found in bovine Echinococcus granulosus hydatid cyst wall and fluid (2006), Parasitol. Res., 100, 131-139.
Organisms: Bos taurus
Protein: cattle infected with Echinococcus granulosus
Natural substrates and products: Gelatin + H2O -> ?; active host MMP-9 is expressed in walls and fluids of hydatid cysts of parasite Echinococcus granulosus in the environment of granulomatous reaction, in vivo activation of MMP-9 suggests its involvement in inflammatory reaction and in the chemotaxis of inflammatory cells to the cyst. However, the parasite can deal efficiently with MMP-9, overview
Substrates and products: Gelatin + H2O -> ? (gelatin zymography, mass spectrometrical analysis, overview)
Metals and ions: Ca2+; Zn2+
Source tissue: active host MMP-9 is expressed in walls and fluids of hydatid cysts of parasite Echinococcus granulosus in the environment of granulomatous reaction, immunohistochemic analysis, positive reaction to MMP-9 is found in cyst-surrounding cells, epithelioid and giant cells, and in the germinal layer of cyst wall, overview
Subunits: x * 92000, pro-MMP-9, SDS-PAGE, x * 84000, activated MMP-9, SDS-PAGE
Molecular weight: 84000 Da (x * 92000, pro-MMP-9, SDS-PAGE, x * 84000, activated MMP-9, SDS-PAGE); 92000 Da (x * 92000, pro-MMP-9, SDS-PAGE, x * 84000, activated MMP-9, SDS-PAGE)
pH optimum: 7.6 (assay at)
Temperature optimum: 37 °C (assay at)
Names used: MMP-9

Ridnour, L.A.; Windhausen, A.N.; Isenberg, J.S.; Yeung, N.; Thomas, D.D.; Vitek, M.P.; Roberts, D.D.; Wink, D.A. Nitric oxide regulates matrix metalloproteinase-9 activity by guanylyl-cyclase-dependent and -independent pathways (2007), Proc. Natl. Acad. Sci. USA, 104, 16898-16903.
Organisms: Mus musculus, Mus musculus C57BL/6
Protein: C57BL/6 mice [Mus musculus, Mus musculus C57BL/6]
Natural substrates and products: nitric oxide regulates matrix metalloproteinase-9 activity by guanylyl-cyclase-dependent and -independent pathways, Sper/NO shows biphasic regulation of MMP-9 inactivated macrophages, overview [Mus musculus, Mus musculus C57BL/6]
Substrates and products: (7-methoxycoumarin-4-yl)acetyl-Pro-Leu-Gly-Leu-beta-(2,4-dinitrophenylamino)Ala-Ala-Arg-NH2 + H2O -> ? [Mus musculus, Mus musculus C57BL/6]
Metals and ions: Ca2+ [Mus musculus]; Zn2+ [Mus musculus]
Activators (+): 8-bromo-cGMP yields increases in active MMP-9 [Mus musculus]
Localisation: extracellular (secretion) [Mus musculus]
Source tissue: ANA-1 cell (a macrophage cell line established by immortalization of bone marrow macrophages from C57BL/6 mice with J2 recombinant retrovirus-expressing v-myc/v-raf oncogenes) [Mus musculus]; macrophage [Mus musculus]
pH optimum: 7.5 (assay at) [Mus musculus]
Temperature optimum: 37 °C (assay at) [Mus musculus]
Names used: matrix metalloproteinase-9 [Mus musculus]; MMP-9 [Mus musculus]

Rosenblum, G.; Van den Steen, P.E.; Cohen, S.R.; Grossmann, J.G.; Frenkel, J.; Sertchook, R.; Slack, N.; Strange, R.W.; Opdenakker, G.; Sagi, I. Insights into the structure and domain flexibility of full-length pro-matrix metalloproteinase-9/gelatinase B (2007), Structure, 15, 1227-1236.
Organisms: Homo sapiens
Substrates and products: varied enzyme conformations and in facilitating independent movements of the terminal domains may endorse recognition, binding, and processing of substrates, ligands, as well as receptors and marks this domain as an additional target for the design of selective regulators, overview
Metals and ions: Zn2+ (a zinc endopeptidase)
Post-translational modification: glycoprotein (MMP-9 contains a heavily O-glycosylated OG domain)
Subunits: dimer (dimers of MMP-9 are detected under physiological conditions); the recombinant enzyme forms mixtures of monomers and other higher oligomeric species, structural model of multidomain full-length pro-MMP-9, including the unique proline-rich and heavily O-glycosylated OG domain, combining small-angle X-ray scattering with single-molecule atomic force microscopy imaging to characterize a full-length structural model of pro-MMP-9, overview
Cloning: expression of full-length pro-MMP-9 in Spodoptera frugiperda Sf9 cells
Purification: recombinant full-length pro-MMP-9 from Spodoptera frugiperda Sf9 cells
Application: drug development (MMP-9 is a therapeutic target in autoimmune diseases, vascular pathologies, and cancer)
Names used: matrix metalloproteinase-9; MMP-9; pro-matrix metalloproteinase-9

Dragutinovic, V.V.; Radovanovic, N.S.; Izrael-Zivkovic, L.T.; Vrvic, M.M. Detection of gelatinase B activity in serum of gastric cancer patients (2006), World J. Gastroenterol., 12, 105-109.
Organisms: Homo sapiens
Natural substrates and products: Gelatin + H2O -> ?
Substrates and products: Gelatin + H2O -> ? (gelatin zymography); N-alpha-benzoyl-arginine p-nitroanilide + H2O -> N-alpha-benzoyl-Arg + 4-nitroaniline (i.e. BAPNA)
Metals and ions: Ca2+; Zn2+
Inhibitors (-): 1,10-phenanthroline; EDTA; TIMP-1 (formation of proMMP-9/TIMP-1 complexes)
Localisation: extracellular
Source tissue: gastric cancer cell (proteolytic activity and expression of gelatinase B in serum of gastric cancer patients and their correlation with the stage of the tumor); serum
Subunits: dimer (2 * 92000, pro-MMP-9, SDS-PAGE)
Molecular weight: 92000 Da (2 * 92000, pro-MMP-9, SDS-PAGE); 220000 Da (native PAGE)
pH optimum: 8.3 (assay at)
Temperature optimum: 37 °C (assay at)

Bhattacharyya, S.; Tobacman, J.K. Arylsulfatase B regulates colonic epithelial cell migration by effects on MMP9 expression and RhoA activation (2009), Clin. Exp. Metastasis, 26, 535-545.
Organisms: Homo sapiens
Inhibitors (-): following overexpression of arylsulfatase B, MMP9 declines 51%
Source tissue: colonic epithelial cell; NCM-460 cell; T-84 cell
Names used: gelatinase B; Matrix metalloproteinase 9; MMP9

Addabbo, F.; Ratliff, B.; Park, H.C.; Kuo, M.C.; Ungvari, Z.; Csiszar, A.; Ciszar, A.; Krasnikov, B.; Krasnikof, B.; Sodhi, K.; Zhang, F.; Nasjletti, A.; Goligorsky, M.S. The Krebs cycle and mitochondrial mass are early victims of endothelial dysfunction: proteomic approach (2009), Am. J. Pathol., 174, 34-43.
Organisms: Mus musculus
Source tissue: serum
Application: medicine (MMP-9 is a marker of endothelial activation and dysfunction)
Names used: matrix metalloproteinase-9; MMP-9

Lin, C.K.; Chao, T.K.; Yu, C.P.; Yu, M.H.; Jin, J.S. The expression of six biomarkers in the four most common ovarian cancers: correlation with clinicopathological parameters (2009), APMIS, 117, 162-175.
Organisms: Homo sapiens
Source tissue: endometrioid adenocarcinoma cell (MMP-9 is expressed at very low levels in endometrioid adenocarcinoma cells); MMP-9 is not expressed in mucinous and clear cell adenocarcinoma cells; serous cystadenocarcinoma cell (MMP-9 is expressed at very low levels in serous cystoadenocarcinoma cells)
Names used: matrix metalloproteinase-9; MMP-9

Wagner, S.; Breyholz, H.J.; Hoeltke, C.; Faust, A.; Schober, O.; Schaefers, M.; Kopka, K. A new 18F-labelled derivative of the MMP inhibitor CGS 27023A for PET: radiosynthesis and initial small-animal PET studies (2009), Appl. Radiat. Isot., 67, 606-610.
Organisms: Mus musculus
Inhibitors (-): (R)-2-(N-((6-fluoropyridin-3-yl)methyl)-4-methoxyphenyl-sulfonamido)-N-hydroxy-3-methylbutanamide; CGS 27023A
IC50: 0.0000005 mM for (R)-2-(N-((6-fluoropyridin-3-yl)methyl)-4-methoxyphenyl-sulfonamido)-N-hydroxy-3-methylbutanamide; 0.000006 mM for CGS 27023A
Names used: gelatinase B; matrix metalloproteinase-9; MMP-9

Hlawaty, H.; Jacob, M.P.; Louedec, L.; Letourneur, D.; Brink, C.; Michel, J.B.; Feldman, L.; Baeck, M. Leukotriene receptor antagonism and the prevention of extracellular matrix degradation during atherosclerosis and in-stent stenosis (2009), Arterioscler. Thromb. Vasc. Biol., 29, 518-524.
Organisms: Homo sapiens, Oryctolagus cuniculus
Substrates and products: Gelatin + H2O -> ? [Homo sapiens, Oryctolagus cuniculus]
Activators (+): human arteries subjected to ex vivo angioplasty and stent implantation display increased in-stent intimal hyperplasia and higher MMP-9 activity in the presence of leukotriene B4 [Homo sapiens]
Inhibitors (-): BIIL284 (BIIL284 treatment (3 mg/kg once daily for 2 weeks) significantly reduces the extracellular matrix metalloproteinase-9 activity in stented arteries) [Oryctolagus cuniculus]
Localisation: soluble [Homo sapiens, Oryctolagus cuniculus]
Source tissue: artery [Homo sapiens, Oryctolagus cuniculus]; Rb-1 cell [Oryctolagus cuniculus]
Names used: matrix metalloproteinase-9 [Homo sapiens, Oryctolagus cuniculus]; MMP-9 [Homo sapiens, Oryctolagus cuniculus]

Lee, S.R.; Kim, H.Y.; Hong, J.S.; Baek, W.K.; Park, J.W. PPARgamma agonist pioglitazone reduces matrix metalloproteinase-9 activity and neuronal damage after focal cerebral ischemia (2009), Biochem. Biophys. Res. Commun., 380, 17-21.
Organisms: Mus musculus
Substrates and products: Gelatin + H2O -> ?
Inhibitors (-): pioglitazone (pioglitazone reduces the upregulation of active form of MMP-9 after ischemia)
Source tissue: brain
Molecular weight: 97000 Da (active enzyme form, gelatin gel zymography)
Application: medicine (the reduction of MMP-9 activity may have a possible therapeutic effect for the management of brain injury after focal ischemia)
Names used: matrix metalloproteinase-9; MMP-9

Moore, R.M.; Novak, J.B.; Kumar, D.; Mansour, J.M.; Mercer, B.M.; Moore, J.J. Alpha-lipoic acid inhibits tumor necrosis factor-induced remodeling and weakening of human fetal membranes (2009), Biol. Reprod., 80, 781-787.
Organisms: Homo sapiens
Activators (+): treatment with tissue necrosis factor increases MMP9 release while pre-treatment with alpha-lipoic acid (6,8-dithio-octanoic acid) inhibits this tissue necrosis factor-induced effect
Source tissue: amnion epithelial cell; mesenchymal cell
Names used: Matrix metalloproteinase 9; MMP9

Miyanaga, S.; Sakurai, H.; Saiki, I.; Onaka, H.; Igarashi, Y. Synthesis and evaluation of myxochelin analogues as antimetastatic agents (2009), Bioorg. Med. Chem., 17, 2724-2732.
Organisms: Mus musculus
Substrates and products: Gelatin + H2O -> ?
Inhibitors (-): (S)-2,4-bis[(2,3-dihydroxybenzoyl)amino]butyric acid methyl ester; (S)-2,5-bis[(2,3-dihydroxybenzoyl)amino]pentanoic acid methyl ester; (S)-2,6-bis[(2,3-dihydroxybenzoyl)amino]-N-hydroxyhexanoamide; (S)-2,6-bis[(2,3-dihydroxybenzoyl)amino]hexanenitrile; (S)-2,6-bis[(2,3-dihydroxybenzoyl)amino]hexanoamide (shows 33% inhibition against MMP-9 at 0.00025 mM); (S)-2,6-bis[(2,3-dihydroxybenzoyl)amino]hexanoic acid; (S)-2,6-bis[(2,3-dihydroxybenzoyl)amino]hexanoic acid methyl ester; (S)-2,6-bis[(2,3-dimethoxybenzoyl)amino]hexanoic acid methyl ester; (S)-2,7-bis[(2,3-dihydroxybenzoyl)amino]heptanoic acid methyl ester; (S)-2-acetyl-6-[(2,3-dihydroxybenzoyl)amino]hexanoic acid methyl ester; (S)-2-benzoylamino-6-[(2,3-dihydroxybenzoyl)amino]-hexanoamide; (S)-2-benzoylamino-6-[(2,3-dihydroxybenzoyl)amino]-hexanoic acid methyl ester; (S)-6-benzoylamino-2-[(2,3-dihydroxybenzoyl)amino]-hexanoic acid methyl ester; 1,5-bis[(2,3-dihydroxybenzoyl)amino]pentane; N,N'-[(2S)-6-[[(2,3-dihydroxyphenyl)carbonyl]amino]hexane-1,2-diyl]bis(2,3-dihydroxybenzamide); N-[(5R)-5-[[(2,3-dihydroxyphenyl)carbonyl]amino]-6-hydroxyhexyl]-2,3-dihydroxybenzamide; N-[(5S)-5-[[(2,3-dihydroxyphenyl)carbonyl]amino]-6-hydroxyhexyl]-2,3-dihydroxybenzamide; N-[(5S)-6-amino-5-[[(2,3-dihydroxyphenyl)carbonyl]amino]hexyl]-2,3-dihydroxybenzamide
Source tissue: Colon 26-L5 cell
Names used: matrix metalloproteinase-9; MMP-9

Figueira, R.C.; Gomes, L.R.; Neto, J.S.; Silva, F.C.; Silva, I.D.; Sogayar, M.C. Correlation between MMPs and their inhibitors in breast cancer tumor tissue specimens and in cell lines with different metastatic potential (2009), BMC Cancer, 9, 20.
Organisms: Homo sapiens
Protein: MMP9 (P14780)
Substrates and products: Gelatin + H2O -> ?
Inhibitors (-): reversion-inducing cysteine-rich protein with Kazal motifs; Tissue inhibitor of metalloproteinase-1; Tissue inhibitor of metalloproteinase-2
Source tissue: breast; breast cancer cell; breast cancer cell (primary breast tumor cell); Hs-578T cell; MCF-7 cell; MDA-MB-231 cell; MDA-MB-435 cell; ZR-75-1 cell
Molecular weight: 92000 Da (SDS-PAGE)
Names used: matrix metalloproteinase-9; MMP-9

Peng, T.L.; Chen, J.; Mao, W.; Song, X.; Chen, M.H. Aryl hydrocarbon receptor pathway activation enhances gastric cancer cell invasiveness likely through a c-Jun-dependent induction of matrix metalloproteinase-9 (2009), BMC Cell Biol., 10, 27.
Organisms: Homo sapiens
Activators (+): 2,3,7,8-tetrachlorodibenzo-p-dioxin (both MMP-9 mRNA expression and enzymatic activity are gradually increased with the concentration increase of 2,3,7,8-tetrachlorodibenzo-p-dioxin in media and these changes can be reversed by resveratrol treatment in a dose-dependent manner, c-Jun mediates 2,3,7,8-tetrachlorodibenzo-p-dioxin-induced MMP-9 expression and activity)
Source tissue: AGS cell; gastric cancer cell
Names used: matrix metalloproteinase-9; MMP-9

Zhou, L.; Yan, C.; Gieling, R.G.; Kida, Y.; Garner, W.; Li, W.; Han, Y.P. Tumor necrosis factor-alpha induced expression of matrix metalloproteinase-9 through p21-activated kinase-1 (2009), BMC Immunol., 10, 15.
Organisms: Homo sapiens
Substrates and products: Gelatin + H2O -> ?
Activators (+): interleukin-1; dermal fibroblasts and hepatic stellate cells require type-I collagen which boosts Jun N-terminal kinase activity to maximally induce MMP-9; tumor necrosis factor-alpha
Inhibitors (-): MMP-9 is specifically regulated by p21-activated-kinase-1, ectopic expression of p21-activated-kinase-1 variants impairs Jun N-terminal kinase but not necrosis factor-kappaB pathway, which in turn suppresses the promoter activation and transcription of MMP-9
Source tissue: dermal fibroblast; epithelial cell; hepatic stellate cell; keratinocyte; mesenchymal cell
Molecular weight: 92000 Da
Names used: matrix metalloproteinase-9; MMP-9

Buhler, L.A.; Samara, R.; Guzman, E.; Wilson, C.L.; Krizanac-Bengez, L.; Janigro, D.; Ethell, D.W. Matrix metalloproteinase-7 facilitates immune access to the CNS in experimental autoimmune encephalomyelitis (2009), BMC Neurosci., 10, 17.
Organisms: Mus musculus
Protein: Mmp9 (P41245)
Substrates and products: Collagen + H2O -> ?; Gelatin + H2O -> ?; vascular endothelial-cadherin + H2O -> ?
Activators (+): matrix metalloproteinase-7 (MMP-9 is activated by matrix metalloproteinase-7)
Names used: matrix metalloproteinase-9; MMP-9

Ding, J.Y.; Kreipke, C.W.; Schafer, P.; Schafer, S.; Speirs, S.L.; Rafols, J.A. Synapse loss regulated by matrix metalloproteinases in traumatic brain injury is associated with hypoxia inducible factor-1alpha expression (2009), Brain Res., 1268, 125-134.
Organisms: Rattus norvegicus
Protein: Mmp9 (P50282)
Substrates and products: Gelatin + H2O -> ?
Activators (+): an increase in hypoxia-inducible factor-1alpha is followed by a significant increase in MMP-9 gene expression at 4 h at 24 h post-traumatic brain injury, traumatic brain injury increases MMP-9 mRNA and protein levels in cortical and hippocampal regions early at 4 h post-traumatic brain injury, persisting for 5 days
Source tissue: brain
Names used: gelatinase B; matrix metalloproteinase-9; MMP-9

Chen, B.; Liao, W.Q.; Xu, N.; Xu, H.; Wen, J.Y.; Yu, C.A.; Liu, X.Y.; Li, C.L.; Zhao, S.M.; Campbell, W. Adiponectin protects against cerebral ischemia-reperfusion injury through anti-inflammatory action (2009), Brain Res., 1273, 129-137.
Organisms: Rattus norvegicus
Inhibitors (-): adiponectin (adiponectin can markedly suppress protein expression and activity of MMP9 in brain, induced by 1 h ischemia followed by 23 h reperfusion)
Source tissue: brain
Names used: Matrix metalloproteinase 9; MMP9

Miyake, K.; Shimada, M.; Nishioka, M.; Sugimoto, K.; Batmunkh, E.; Uto, Y.; Nagasawa, H.; Hori, H. Downregulation of matrix metalloprotease-9 and urokinase plasminogen activator by TX-1877 results in decreased tumor growth and metastasis on xenograft model of rectal cancer (2009), Cancer Chemother. Pharmacol., 64, 885-892.
Organisms: Homo sapiens
Expression: down-regulated (TX-1877 significantly inhibits expression of MMP-9)
Names used: matrix metalloproteinase-9; MMP-9

Wu, J.M.; Sheng, H.; Saxena, R.; Skill, N.J.; Bhat-Nakshatri, P.; Yu, M.; Nakshatri, H.; Maluccio, M.A. NF-kappaB inhibition in human hepatocellular carcinoma and its potential as adjunct to sorafenib based therapy (2009), Cancer Lett., 278, 145-155.
Organisms: Homo sapiens
Inhibitors (-): TIMP-2 (specific inhibitor for MMP9)
Source tissue: HEP-3B cell; hepatoma cell line
Names used: Matrix metalloproteinase 9; MMP9

Shen, D.; Tang, Q.; Huang, Z.; Chen, Y.; Xiong, R.; Wu, H.; Huang, J.; Feng, S.; Yan, L.; Bian, Z. The effects of NK4 on viral myocarditis mice (2009), Cardiovasc. Pathol., 18, 323-331.
Organisms: Mus musculus
Inhibitors (-): NK4 intervention suppresses MMP9 mRNA expression
Source tissue: myocardium
Names used: Matrix metalloproteinase 9; MMP9

Dwivedi, A.; Slater, S.C.; George, S.J. MMP-9 and -12 cause N-cadherin shedding and thereby beta-catenin signalling and vascular smooth muscle cell proliferation (2009), Cardiovasc. Res., 81, 178-186.
Organisms: Mus musculus
Substrates and products: N-cadherin + H2O -> ?
Source tissue: aorta; vascular smooth muscle cell
Names used: matrix metalloproteinase-9; MMP-9

Bin Hafeez, B.; Adhami, V.M.; Asim, M.; Siddiqui, I.A.; Bhat, K.M.; Zhong, W.; Saleem, M.; Din, M.; Setaluri, V.; Mukhtar, H. Targeted knockdown of Notch1 inhibits invasion of human prostate cancer cells concomitant with inhibition of matrix metalloproteinase-9 and urokinase plasminogen activator (2009), Clin. Cancer Res., 15, 452-459.
Organisms: Homo sapiens
Substrates and products: Gelatin + H2O -> ?
Activators (+): Notch1 may be involved in MMP9 activation either by enhancing its expression or by stabilizing the protein
Inhibitors (-): Notch1 knockdown decreases MMP9 expression
Source tissue: PC-3 cell; prostate cancer cell line
Names used: 92 kDa gelatinase; 92 kDa type IV collagenase; matrix metallopeptidase 9 gelatinase B; Matrix metalloproteinase 9; MMP9

Bjarnegard, N.; Arnqvist, H.J.; Lindstroem, T.; Jonasson, L.; Joensson, A.; Laenne, T. Long-term hyperglycaemia impairs vascular smooth muscle cell function in women with type 1 diabetes mellitus (2009), Diab. Vasc. Dis. Res., 6, 25-31.
Organisms: Homo sapiens
Source tissue: serum
Application: medicine (matrix metalloproteinase is an independent predictor of the reduced nitrate-mediated dilatation in the type 1 diabetes mellitus)
Names used: matrix metalloproteinase-9; MMP-9

Reddy, A.B.; Ramana, K.V.; Srivastava, S.; Bhatnagar, A.; Srivastava, S.K. Aldose reductase regulates high glucose-induced ectodomain shedding of tumor necrosis factor (TNF)-alpha via protein kinase C-delta and TNF-alpha converting enzyme in vascular smooth muscle cells (2009), Endocrinology, 150, 63-74.
Organisms: Rattus norvegicus
Activators (+): high glucose (25 mM) induces expression of MMP-9
Source tissue: vascular smooth muscle
Names used: matrix metalloproteinase-9; MMP-9

Xiao, J.; Shimada, M.; Liu, W.; Hu, D.; Matsumori, A. Anti-inflammatory effects of eplerenone on viral myocarditis (2009), Eur. J. Heart Fail., 11, 349-353.
Organisms: Mus musculus
Inhibitors (-): gene expression of MMP-9 is significantly suppressed in the hearts of eplerenone-treated mice compared with controls
Source tissue: heart
Names used: matrix metalloproteinase-9; MMP-9

Khademi, M.; Bornsen, L.; Rafatnia, F.; Andersson, M.; Brundin, L.; Piehl, F.; Sellebjerg, F.; Olsson, T. The effects of natalizumab on inflammatory mediators in multiple sclerosis: prospects for treatment-sensitive biomarkers (2009), Eur. J. Neurol., 16, 528-536.
Organisms: Homo sapiens
Inhibitors (-): MMP-9 is decreased 12 months after natalizumab treatment in patients with relapsing-remitting multiple sclerosis
Source tissue: cerebrospinal fluid; peripheral blood mononuclear cell
Names used: matrix metalloproteinase-9; MMP-9

Choi, S.J.; Jung, K.L.; Oh, S.Y.; Kim, J.H.; Roh, C.R. Cervicovaginal matrix metalloproteinase-9 and cervical ripening in human term parturition (2009), Eur. J. Obstet. Gynecol. Reprod. Biol., 142, 43-47.
Organisms: Homo sapiens
Substrates and products: Elastin + H2O -> ?; Proteoglycan + H2O -> ?; Type IV collagen + H2O -> ?; type V collagen + H2O -> ?; type XI collagen + H2O -> ?
Source tissue: cervicovaginal fluid
Application: medicine (cervicovaginal MMP-9 correlates with cervical ripening before labor at term, however, cervicovaginal MMP-9 does not change with spontaneous labor or rupture of membranes at term and does not predict success of labor induction)
Names used: 92-kDa Type IV collagenase; gelatinase B; matrix metalloproteinase-9; MMP-9

Jin, G.; Tsuji, K.; Xing, C.; Yang, Y.G.; Wang, X.; Lo, E.H. CD47 gene knockout protects against transient focal cerebral ischemia in mice (2009), Exp. Neurol., 217, 165-170.
Organisms: Mus musculus
Source tissue: brain; microvessel
Application: medicine (brain levels of matrix metalloproteinase-9 are a marker of neuroinflammation, MMP-9 appears to be upregulated in microvessels within ischemic brain, MMP-9 levels are markedly lower in CD47 knockout brains compared to wild type brains)
Names used: matrix metalloproteinase-9; MMP-9

Assi, K.; Mills, J.; Owen, D.; Ong, C.; St Arnaud, R.; Dedhar, S.; Salh, B. Integrin-linked kinase regulates cell proliferation and tumour growth in murine colitis-associated carcinogenesis (2008), Gut, 57, 931-940.
Organisms: Mus musculus
Inhibitors (-): integrin-linked kinase gene knockdown leads to reduced MMP9 expression
Source tissue: intestinal epithelium
Names used: Matrix metalloproteinase 9; MMP9

Chen, Y.; Zhang, W.; Geng, N.; Tian, K.; Jack Windsor, L. MMPs, TIMP-2, and TGF-beta1 in the cancerization of oral lichen planus (2008), Head Neck, 30, 1237-1245.
Organisms: Homo sapiens
Source tissue: oral lichen planus disease specific cell type (atrophic acnd nonatrophic oral lichen planus); oral mucosa; oral squamous cell carcinoma cell
Names used: matrix metalloproteinase-9; MMP-9

Meijer, M.J.; Mieremet-Ooms, M.A.; Sier, C.F.; van Hogezand, R.A.; Lamers, C.B.; Hommes, D.W.; Verspaget, H.W. Matrix metalloproteinases and their tissue inhibitors as prognostic indicators for diagnostic and surgical recurrence in Crohns disease (2009), Inflamm. Bowel Dis., 15, 84-92.
Organisms: Homo sapiens
Application: medicine (there is an association of the allele distribution at the TIMP-1 +372 T/C locus, the levels of TIMP-1, -2, and MMP-9 in noninflamed tissue, and smoking habit with diagnostic and/or surgical recurrence of Crohn's disease)
Names used: matrix metalloproteinase-9; MMP-9

Pareja-Santos, A.; Saraiva, T.C.; Costa, E.P.; Santos, M.F.; Zorn, T.T.; Souza, V.M.; Lopes-Ferreira, M.; Lima, C. Delayed local inflammatory response induced by Thalassophryne nattereri venom is related to extracellular matrix degradation (2009), Int. J. Exp. Pathol., 90, 34-43.
Organisms: Mus musculus
Substrates and products: Collagen + H2O -> ?
Names used: matrix metalloproteinase-9; MMP-9

Saussez, S.; Cludts, S.; Capouillez, A.; Mortuaire, G.; Smetana, K.; Kaltner, H.; Andre, S.; Leroy, X.; Gabius, H.J.; Decaestecker, C. Identification of matrix metalloproteinase-9 as an independent prognostic marker in laryngeal and hypopharyngeal cancer with opposite correlations to adhesion/growth-regulatory galectins-1 and -7 (2009), Int. J. Oncol., 34, 433-439.
Organisms: Homo sapiens
Substrates and products: Galectin-3 + H2O -> ?
Source tissue: HSCC cell; hypopharyngeal squamous cell carcinoma cell; laryngeal squamous cell carcinoma cell
Molecular weight: 67000 Da (active form of MMP-9, SDS-PAGE)
Application: medicine (matrix metalloproteinase-9 is an independent prognostic marker in laryngeal and hypopharyngeal cancer)
Names used: matrix metalloproteinase-9; MMP-9

Cao, J.; Tang, M.; Li, W.L.; Xie, J.; Du, H.; Tang, W.B.; Wang, H.; Chen, X.W.; Xiao, H.; Li, Y. Upregulation of activator protein-4 in human colorectal cancer with metastasis (2009), Int. J. Surg. Pathol., 17, 16-21.
Organisms: Homo sapiens
Activators (+): activator protein-4 expression may play an important role in the induction of synthesis of MMP-9
Source tissue: colorectal adenocarcinoma cell; colorectal adenoma cell; colorectum
Names used: matrix metalloproteinase-9; MMP-9

Lawrence, B.J.; Maase, E.L.; Lin, H.K.; Madihally, S.V. Multilayer composite scaffolds with mechanical properties similar to small intestinal submucosa (2009), J. Biomed. Mater. Res. A, 88, 634-643.
Organisms: Homo sapiens
Source tissue: fibroblast
Names used: Matrix metalloproteinase 9; MMP-9

Alapure, B.V.; Praveen, M.R.; Gajjar, D.; Vasavada, A.R.; Rajkumar, S.; Johar, K. Matrix metalloproteinase-9 activity in human lens epithelial cells of cortical, posterior subcapsular, and nuclear cataracts (2008), J. Cataract. Refract. Surg., 34, 2063-2067.
Organisms: Homo sapiens
Substrates and products: succinylated gelatin + H2O -> ?
Source tissue: lens epithelial cell line (the level of MMP-9 activity in lens epithelial cells is highest in eyes with cortical cataract)
Names used: matrix metalloproteinase-9; MMP-9

Adiseshaiah, P.; Vaz, M.; Machireddy, N.; Kalvakolanu, D.V.; Reddy, S.P. A Fra-1-dependent, matrix metalloproteinase driven EGFR activation promotes human lung epithelial cell motility and invasion (2008), J. Cell. Physiol., 216, 405-412.
Organisms: Mus musculus
Activators (+): ectopic Fra-1 markedly stimulates MMP-9 mRNA expression
Inhibitors (-): MMP-9 inhibitor I
Cloning: expressed in A549-C and A549-FI cells
Names used: matrix metalloproteinase-9; MMP-9

Montagnana, M.; Lippi, G.; Albiero, A.; Scevarolli, S.; Salvagno, G.L.; Franchi, M.; Guidi, G.C. Evaluation of metalloproteinases 2 and 9 and their inhibitors in physiologic and pre-eclamptic pregnancy (2009), J. Clin. Lab. Anal., 23, 88-92.
Organisms: Homo sapiens
Inhibitors (-): TIMP-2
Application: medicine (a positive correlation between MMP-9 values and gestational age is observed in normal pregnant women)
Names used: Matrix metalloproteinase 9; MMP-9

Itoh, T.; Nakamura, H.; Kishi, J.; Hayakawa, T. The activation of matrix metalloproteinases by a whole-cell extract from Prevotella nigrescens (2009), J. Endod., 35, 55-59.
Organisms: Homo sapiens
Substrates and products: Gelatin + H2O -> ?
Activators (+): MMP-9 is activated by a whole-cell extract from Prevotella nigrescens ATCC 33563
Source tissue: HT-1080 cell
Molecular weight: 84000 Da (MMP-9 active enzyme, SDS-PAGE); 92000 Da (MMP-9 proenzyme, SDS-PAGE)
Names used: gelatinase B; matrix metalloproteinase-9; MMP-9